Organism: Homo sapiens
Source: CORUM
Cell line: COS cells
Purification: anti tag coimmunoprecipitation
Reference: PMID 15048131

Subunits (5):
- PARD3 (par-3 family cell polarity regulator): Partitioning defective 3 homolog
- KIF3A (kinesin family member 3A): Kinesin-like protein KIF3A
- PARD6A (par-6 family cell polarity regulator alpha): Partitioning defective 6 homolog alpha
- PRKCI (protein kinase C iota): Protein kinase C iota type
- KIF3B (kinesin family member 3B): Kinesin-like protein KIF3B

Complex: KIF3A/B-PAR-3-aPKC-PAR-6 complex
The results indicate that PAR-3 interacts with KIF3 in vivo and that aPKC associates with KIF3 through its interaction with PAR-3.
Functions: neurogenesis; establishment of cell polarity; neuron differentiation; generation of neurons
